Identification of differentially expressed genes (DEGs) associated with chlorophyll biosynthesis as determined by a KEGG pathway analysis in CKL 20 d, and IAA 20 d sample groups
Physiological and Transcriptomic Analyses of IAA-Induced Inhibition of Chlorophyll Formation in Potato Tubers Post-Harvest. Hongze Lv, et al. Foods. 2025 Dec;14(23). PMC12691855, F7

Identification of differentially expressed genes (DEGs) associated with chlorophyll biosynthesis as determined by a KEGG pathway analysis in CKL 20 d, and IAA 20 d sample groups. Blue arrow indicates downregulation of DEGs in the CKL 20 d vs. IAA 20 d treated group comparison
